An enzyme

Reaction:
- L-asparagine + a 2-oxo carboxylate = 2-oxosuccinamate + an amino acid

Reactions in KEGG:
- L-Asparagine + 2-Oxo acid <=> 2-Oxosuccinamate + L-Amino acid (R01346)

Substrates:
- L-asparagine; 2-oxo carboxylate

Products:
- 2-oxosuccinamate; amino acid

Pathways:
- Alanine, aspartate and glutamate metabolism (map00250)
- Metabolic pathways (map01100)

The enzyme described above: asparagine---oxo-acid transaminase
EC 2.6.1.14
Class: Transferases > Transferring nitrogenous groups > Transaminases
Systematic name: L-asparagine:2-oxo-acid aminotransferase
Also called: asparagine-keto acid aminotransferase

Comment:
- A pyridoxal-phosphate protein.

Orthologs:
- asparagine---oxo-acid transaminase (K22457)

History:
- EC 2.6.1.14 created 1961

References:
- MEISTER A and FRASER PE. Enzymatic formation of L-asparagine by transamination. J Biol Chem 210:37-43 (1954) PMID:13201567
